MNXR123956: Arbutin transport via proton symport

Reaction: PMF (MNXM01) [side 1] + hydroquinone O-beta-D-glucopyranoside (MNXM1371473) [side 1] = PMF (MNXM01) [side 2] + hydroquinone O-beta-D-glucopyranoside (MNXM1371473) [side 2]
Mass and charge balanced. Transport between compartments.
Compounds:
- PMF (MNXM01; mnx:PMF), H, charge 1, SMILES [H+]
- hydroquinone O-beta-D-glucopyranoside (MNXM1371473; chebi:18305), C12H16O7, charge 0, SMILES OC[C@H]1O[C@@H](OC2=CC=C(O)C=C2)[C@H](O)[C@@H](O)[C@@H]1O

The same reaction in each source database:
- MetaCyc TRANS-RXN-247: arbutin [outside] + H+ [outside] => arbutin [inside] + H+ [inside]
- ModelSEED rxn12578 (Arbutin transport via proton symport): H+ [outside] + Ursin [outside] = H+ [inside] + Ursin [inside]
